Data on one enzyme class from the literature (BRENDA)
Substrates and products in Pseudomonas putida: 4-nitrophenyl acetate + H2O -> 4-nitrophenol + acetate [Hasona 2002]; alpha-naphthyl acetate + H2O -> alpha-naphthol + acetate [Hasona 2002]; alpha-naphthyl caproate + H2O -> alpha-naphthol + caproate [Hasona 2002]; alpha-naphthyl propionate + H2O -> alpha-naphthol + propionate [Hasona 2002]; ethyl acetate + H2O -> ethanol + acetate [Hasona 2002]; propyl acetate + H2O -> propanol + acetate [Hasona 2002]
Inhibitors (-) in Pseudomonas putida: diethyldicarbonate (almost complete inhibition) [Hasona 2002]; phenylmethylsulfonyl fluoride (almost complete inhibition) [Hasona 2002]
KM in Pseudomonas putida: 0.018 mM for Alpha-naphthyl acetate (37°C, pH 7.5) [Hasona 2002]; 0.054 mM for 4-nitrophenyl acetate (37°C, pH 7.5) [Hasona 2002]
kcat in Pseudomonas putida: 29 s-1 for Alpha-naphthyl acetate (37°C, pH 7.5) [Hasona 2002]; 64 s-1 for 4-nitrophenyl acetate (37°C, pH 7.5) [Hasona 2002]
kcat/KM in Pseudomonas putida: 1200 mM-1 s-1 for 4-nitrophenyl acetate (37°C, pH 7.5) [Hasona 2002]; 1600 mM-1 s-1 for Alpha-naphthyl acetate (37°C, pH 7.5) [Hasona 2002]
Specific activity in Pseudomonas putida: 11 µmol/min/mg (substrate 4-nitrophenylacetate, pH 7.5, 37°C) [Hasona 2002]; 15 µmol/min/mg (substrate alpha-naphthyl caproate, pH 7.5, 37°C) [Hasona 2002]; 33 µmol/min/mg (substrate alpha-naphthyl propionate, pH 7.5, 37°C) [Hasona 2002]; 42 µmol/min/mg (substrate alpha-naphthyl acetate, pH 7.5, 37°C) [Hasona 2002]
Function in Pseudomonas putida: physiological function (enzyme belongs to family IV of lipolytic enzymes and contains the conserved catalytic triad of serine, aspartic acid, and histidine) [Hasona 2002]
Subunits in Pseudomonas putida: monomer (1 * 36000, SDS-PAGE) [Hasona 2002]
Molecular weight in Pseudomonas putida: 36000 Da (gel filtration) [Hasona 2002]
pH optimum in Pseudomonas putida: 7.5 [Hasona 2002]
Temperature optimum in Pseudomonas putida: 40 °C [Hasona 2002]
Cloning in Pseudomonas putida: expression in Escherichia coli [Hasona 2002]
Application in Pseudomonas putida: analysis (method to rapidly screen bacterial colonies for the presence of esterases which hydrolyze ethyl acetate based on pH change) [Hasona 2002]; synthesis (expression of EstZ in Escherichia coli KO11 reduces the concentration of ethyl acetate in fermentation broth (4.8 % ethanol) to less than 20 mg/l) [Hasona 2002]
Natural substrates and products in Pseudomonas veronii: ethyl acetate + H2O -> acetate + ethanol [Onaca 2007]
Substrates and products in Pseudomonas veronii: 4-nitrophenyl acetate + H2O -> 4-nitrophenol + acetate [Onaca 2007]; 4-nitrophenyl butanoate + H2O -> 4-nitrophenol + butanoate [Onaca 2007]; ethyl acetate + H2O -> ethanol + acetate [Onaca 2007]; methyl acetate + H2O -> methanol + acetate [Onaca 2007]; propyl acetate + H2O -> propanol + acetate [Onaca 2007]; vinyl acetate + H2O -> ethenol + acetate [Onaca 2007]
Specific activity in Pseudomonas veronii: 3.4 µmol/min/mg (substrate 4-nitrophenyl butanoate, pH 7.0, 30°C) [Onaca 2007]; 77 µmol/min/mg (substrate propyl acetate, pH 7.0, 30°C) [Onaca 2007]; 78 µmol/min/mg (substrate methyl acetate, pH 7.0, 30°C) [Onaca 2007]; 217 µmol/min/mg (substrate 4-nitrophenyl acetate, pH 7.0, 30°C) [Onaca 2007]; 230 µmol/min/mg (substrate ethyl acetate, pH 7.0, 30°C) [Onaca 2007]; 288 µmol/min/mg (substrate vinyl acetate, pH 7.0, 30°C) [Onaca 2007]
Function in Pseudomonas veronii: physiological function (strain Pseudomonas veronii MEK700 is able to grow on 2-butanone and 2-hexanol. Inactivation of monooxygenase MekA and MekB abolishes growth . All three genes MekA, MekB and transcriptional activator MekR are required for growth of Pseudomonas veronii MEK700 on 2-butanone and 2-hexanol) [Onaca 2007]
Cloning in Pseudomonas veronii: expression in Escherichia coli [Onaca 2007]
Substrates and products in Pseudomonas veronii MEK700: 4-nitrophenyl acetate + H2O -> 4-nitrophenol + acetate [Onaca 2007]; 4-nitrophenyl butanoate + H2O -> 4-nitrophenol + butanoate [Onaca 2007]; ethyl acetate + H2O -> ethanol + acetate [Onaca 2007]; methyl acetate + H2O -> methanol + acetate [Onaca 2007]; propyl acetate + H2O -> propanol + acetate [Onaca 2007]

Enzyme: EC 3.1.1.113: ethyl acetate hydrolase.
MetaCyc pathways: propane degradation I
Protein in Pseudomonas putida: estZ (Q8KQK1) [Hasona 2002]
Names used in Pseudomonas putida: estZ [Hasona 2002]
Protein in Pseudomonas veronii: mekB (Q0MRG5) [Onaca 2007]
Names used in Pseudomonas veronii: mekB [Onaca 2007]
Protein in Pseudomonas veronii MEK700: mekB (Q0MRG5) [Onaca 2007]

References:
[Hasona 2002] Hasona, A.; York, S.; Yomano, L.; Ingram, L.; Shanmugam, K. Decreasing the level of ethyl acetate in ethanolic fermentation broths of Escherichia coli KO11 by expression of Pseudomonas putida estZ esterase (2002), Appl. Environ. Microbiol., 68, 2651-2659 .
[Onaca 2007] Onaca, C.; Kieninger, M.; Engesser, K.; Altenbuchner, J. Degradation of alkyl methyl ketones by Pseudomonas veronii MEK700 (2007), J. Bacteriol., 189, 3759-3767 .